EC 3.5.3.1: arginase (BRENDA) (part 4 of 8)
Reaction: L-arginine + H2O = L-ornithine + Urea
Function in Helicobacter pylori: metabolism (the disulfide bond is important for the overall stability and folding of the protein. Mutant proteins lacking the disulfide bond start to unfold at lower temperature than the wild-type. In the mutant proteins, the Tm of the holoenzyme is 4°C higher than that of the apoenzyme indicating that in the absence of the disulfide bond the metal ions have relatively larger role in the stability of the mutant proteins compared to the wild-type) [Srivastava 2010a]
Variants in Helicobacter pylori: enzyme disruption mutant. Helicobacter pylori extracts and intact Helicobacter pylori of wild-type, but not of enzyme deficient mutant, induce a decreased expression of CD3zeta-chain of the TCR in Jurkat cells and reduce proliferation of freshly isolated human normal T-lymphocytes [Zabaleta 2004]; C66A (residue involved in disulfide bond. Catalytic turnover and the catalytic efficiency for the mutant proteins similar to the wild-type) [Srivastava 2010a]; C73A (residue involved in disulfide bond. Catalytic turnover and the catalytic efficiency for the mutant proteins similar to the wild-type) [Srivastava 2010a]; A92S (mutation of A92 to its analogous residues in other arginases individually enhances the catalytic activity) [Srivastava 2011]; D116A (no detectable activity) [Srivastava 2011]; E90A (residue E90 is important for catalytic activity and plays a crucial role in retaining the metal ion at the active site) [Srivastava 2011]; E90A/H118A (no detectable activity) [Srivastava 2011]; H91A (residue E90 is important for catalytic activity and plays a crucial role in retaining the metal ion at the active site) [Srivastava 2011]; S88G (mutation of Ser88 to its analogous residues in other arginases individually enhances the catalytic activity) [Srivastava 2011]; S88G/A92S (mutation of S88 and A92 to its analogous residues in other arginases individually enhances the catalytic activity) [Srivastava 2011]; S89G (1.5fold decrease in catalytic activity) [Srivastava 2011]
Subunits in Helicobacter pylori: x * 37800-40000, about, His-tagged enzyme, sequence calculation and SDS-PAGE [McGee 2004]; x * 40000, SDS-PAGE, recombinant enzyme with His-tag [McGee 2004]; dimer (monomer and dimer with monomer being the major form, but the dimer is associated with higher catalytic activity, analytical gel filtration. The proportion of dimer decreases with increasing salt concentrations) [Srivastava 2010b]; monomer (monomer and dimer with monomer being the major form, but the dimer is associated with higher catalytic activity, analytical gel filtration. The proportion of dimer decreases with increasing salt concentrations) [Srivastava 2010b]; monomer (apo-form of enzyme, gel fitlration) [Zhang 2011]
Molecular weight in Helicobacter pylori: 40000 Da (x * 40000, SDS-PAGE, recombinant enzyme with His-tag) [McGee 2004]
pH optimum in Helicobacter pylori: 6.1 [McGee 2004]; 6.1 (recombinant enzyme) [McGee 2004]; 6 [Viator 2008]; 6.4 (apo-form of enzyme) [Zhang 2011]
pH range in Helicobacter pylori: 5.3-8.7 (about 50% of amximal activity at pH 5.3 and pH 8.7) [McGee 2004]; 3 (no residual activity) [Zhang 2011]; 9 (50% of maximum activity) [Zhang 2011]
Temperature optimum in Helicobacter pylori: assay requires heat activation of enzyme in presence of metal cofactor at 50-55°C [McGee 2004]; 30 °C [McGee 2004]; 37 °C (assay at) [McGee 2004]
Temperature range in Helicobacter pylori: 25-42 °C (no reproducible temperature preference within this range) [McGee 2004]
Thermal stability in Helicobacter pylori: 50-55 °C (activation in presence of Co2+) [McGee 2004]; 62 °C (melting temperature, mutants C73A and C66A depleted of Co2+) [Srivastava 2010a]; 66 °C (melting temperature, mutant C73A) [Srivastava 2010a]; 67 °C (melting temperature, mutant C66A) [Srivastava 2010a]; 69 °C (melting temperature, wild-type depleted of Co2+) [Srivastava 2010a]; 71 °C (melting temperature, wild-type) [Srivastava 2010a]; 69 °C (melting temperature, apo-form of wild-type) [Srivastava 2011]; 71 °C (melting temperature, holo-form of wild-type) [Srivastava 2011]
Stability in Helicobacter pylori: dialysis results in in loss of over 90% activity, highly unstable enzyme [McGee 2004]; recombinant protein, highly unstable [McGee 2004]
Storage in Helicobacter pylori: -20°C, His-tagged recombinant protein, 1:2 dilution with 100% glycerol, 4 months, 45-65% loss of activity [McGee 2004]; -20°C, purified recombinant enzyme, 1:2 with glycerol, loss of 45-65% activity after 4 months, and of over 90% after 6 months [McGee 2004]; 4°C, His-tagged recombinant protein, 1:2 dilution with 100% glycerol, 1 week, 90% loss of activity [McGee 2004]; 4°C, purified recombinant enzyme, 1:2 with glycerol, over 90% loss of activity within 1 week [McGee 2004]
Crystal structure in Helicobacter pylori: homology modeling based on Bacillus caldovelox crystal structure. Residues D116, D120, D234, D236 and H91, H118, H133 contribute to catalysis and stability of binuclear metal center of arginase and have an important role in binding and catalytic activity in the active site [Azizian 2010]
Cloning in Helicobacter pylori: gene rocF, functional expression in Escherichia coli DH5alpha as His-tagged enzyme [McGee 2004]; expression in Escherichia coli [Srivastava 2010b]; expression of apo-enzyme in a Mn2+- and Co2+-free minimal medium [Zhang 2011]
Purification in Helicobacter pylori: partial [Mendz 1998]; recombinant enzyme from Escherichia coli [McGee 2004]
Renaturation in Helicobacter pylori: renaturation of heat- or urea-denatured enzyme by chaperone thioredoxin Trx1 from Helicobacter pylori extracts [McGee 2006]
Application in Helicobacter pylori: medicine (enzyme is involved in T-cell function during infection. Helicobacter pylori extracts and intact Helicobacter pylori of wild-type, but not of enzyme deficient mutant, induce a decreased expression of CD3zeta-chain of the TCR in Jurkat cells and reduce proliferation of freshly isolated human normal T-lymphocytes) [Zabaleta 2004]
Names used in Helicobacter pylori: enzyme belongs to the arginase superfamily [McGee 2004]; RocF [McGee 2004, Viator 2008, Zhang 2011]; arginase [Viator 2008]

Protein in Bos taurus: studied in [Harell 1972, Grody 1987, Esch 1998, Xie 2004a, Dabir 2005, Xie 2004b, Xie 2004c, Xie 2004d, Hrabak 2008, Dabir 2006, Iyamu 2008, Chrzanowska 2008, Nau 2009, Chandra 2012]; adult cow [Razmi 2005]
Natural substrates and products in Bos taurus: L-arginine + H2O -> L-ornithine + urea [Hrabak 2008, Dabir 2006]
Substrates and products in Bos taurus: L-arginine + H2O -> L-ornithine + urea [Harell 1972, Grody 1987, Esch 1998, Xie 2004a, Dabir 2005, Xie 2004b, Xie 2004c, Xie 2004d]; canavanine + H2O -> urea + NH2OCH2CH2CH(NH2)COOH (9.6% of the activity with L-arginine) [Dabir 2005]; no substrate: agmatine, D-arginine, L-homoarginine, L-argininic acid, gamma-guanidinobutyric acid, beta-guanidinopropionic acid, streptomycin [Dabir 2005]; p-nitrophenyl glyoxal + arginine -> ? [Razmi 2005]
Metals and ions in Bos taurus: Mn2+ (metalloenzyme binding 4 mol Mn2+ per mol enzyme) [Harell 1972]; Mn2+ (activating) [Grody 1987, Esch 1998]; Ca2+ (52% of the activity with Mn2+) [Dabir 2005]; Co2+ (45% of the activity with Mn2+) [Dabir 2005]; Mg2+ (93% of the activity with Mn2+) [Dabir 2005]; Mn2+ (maximal activity at 2.0 mM) [Dabir 2005]; no activity with Fe2+, Zn2+ [Dabir 2005]; Ni2+ (51% of the activity with Mn2+) [Dabir 2005]; Mn2+ (3fold increase in Vmax-value in presence of 0.1 mM Mn2+) [Xie 2004b]; Mn2+ (exogenous addition of Mn2+ results in increased sensitivity to inhibitor sodium fluoride) [Xie 2004c]; Mn2+ (maximum activity at 0.1 mM, presence of Mn2+ results in increase in Vmax, and a higher sensitivity to product and L-lysine inhibition, with no change in KM-value for L-arginine) [Xie 2004d]; Mn2+ (full activation after preincubation for 20 min at 55°C with 2 mM Mn2+) [Dabir 2006]; Fe (cysteine-iron promotes arginase activity) [Iyamu 2008]
Activators (+) in Bos taurus: cysteine (effect of cysteine on arginase activity, effect of increasing concentrations of cysteine alone or in combination with iron (II) sulfate on the enhancement of arginase activity in human sickle erythrocytes or purified arginase-1 from Bos taurus liver) [Iyamu 2008]; FeSO4 (effect of cysteine on arginase activity, effect of increasing concentrations of cysteine alone or in combination with iron (II) sulfate on the enhancement of arginase activity in human sickle erythrocytes or purified arginase-1 from Bos taurus liver) [Iyamu 2008]
Inhibitors (-) in Bos taurus: EDTA [Esch 1998]; L-lysine [Xie 2004a, Xie 2004d, Dabir 2006]; L-ornithine (product inhibition) [Xie 2004a, Xie 2004d]; Sodium fluoride (noncompetitive) [Xie 2004c]; 2-(1H-indol-3-yl)ethanol [Hrabak 2008]; 5-hydroxy-L-tryptophan [Hrabak 2008]; 5-hydroxytryptamine [Hrabak 2008]; D-tryptophan [Hrabak 2008]; imidazole-3-lactate [Hrabak 2008]; indole [Hrabak 2008]; indole-3-L-lactic acid [Hrabak 2008]; Indolepropionic acid [Hrabak 2008]; L-tryptophan [Hrabak 2008]; N-acetyl-5-hydroxytryptamine [Hrabak 2008]; tryptamine [Hrabak 2008]; tyramine [Hrabak 2008]; L-isoleucine [Dabir 2006]; L-leucine [Dabir 2006]; L-ornithine [Dabir 2006]; L-proline [Dabir 2006]; L-valine [Dabir 2006]; combined polyethylene glycol, covalently linked to superoxide dismutase with a highly stable PEG-catalase, further decrease of arginase activity is observed; salicylic acid derivatives potently inhibited arginase activity. More significant inhibition of arginase activity in purified arginase-1 than in erythrocyte hemolysate, possibly due to the presence of increased extraneous macromolecular interactions in cell hemolysate than in purified enzyme [Iyamu 2008]; PEG-SOD (polyethylene glycol, covalently linked to superoxide dismutase. Significantly inhibits the arginase activity induced by cysteine-iron, indicating that oxygen species may be responsible in part for the observed increase in arginase activity) [Iyamu 2008]; 2-(S)-amino-6-boronohexanoic acid [Nau 2009]; S-(2-boronoethyl)-L-cysteine [Nau 2009]
Ki in Bos taurus: 1.18 mM for L-ornithine (pH 9.4, 37°C) [Xie 2004a, Xie 2004d]; 5.6 mM for L-lysine (pH 9.4, 37°C) [Xie 2004a, Xie 2004d]; 0.38 mM for Sodium fluoride (pH 7.4, 37°C, thermokinetic method, presence of 0.167 mM Mn2+) [Xie 2004c]; 0.51 mM for Sodium fluoride (pH 7.4, 37°C, thermokinetic method) [Xie 2004c]; 1.48 mM for Sodium fluoride (pH 7.4, 37°C, initial rate method, presence of 0.167 mM Mn2+) [Xie 2004c]; 1.84 mM for Sodium fluoride (pH 7.4, 37°C, initial rate method) [Xie 2004c]; 0.7 mM for L-ornithine (presence of 0.1 mM Mn2+, pH 9.4, 37°C) [Xie 2004d]; 3.1 mM for L-lysine (presence of 0.1 mM Mn2+, pH 9.4, 37°C) [Xie 2004d]; 5.5 mM for L-proline [Dabir 2006]; 0.00015 mM for 2-(S)-amino-6-boronohexanoic acid (pH 9.5, 25°C, supramolecular tandem assay method) [Nau 2009]; 0.0036 mM for S-(2-boronoethyl)-L-cysteine (pH 9.5, 25°C, supramolecular tandem assay method) [Nau 2009]
IC50 in Bos taurus: 2.8 mM for Indolepropionic acid (in the presence of 0.5 mM MnCl2, at 37°C) [Hrabak 2008]; 3.2 mM for tryptamine (in the presence of 0.5 mM MnCl2, at 37°C) [Hrabak 2008]; 3.3 mM for 5-hydroxytryptamine (in the presence of 0.5 mM MnCl2, at 37°C) [Hrabak 2008]; 3.4 mM for indole-3-L-lactic acid (in the presence of 0.5 mM MnCl2, at 37°C) [Hrabak 2008]; 3.9 mM for 5-hydroxy-L-tryptophan (in the presence of 0.5 mM MnCl2, at 37°C) [Hrabak 2008]; 5.3 mM for 2-(1H-indol-3-yl)ethanol (in the presence of 0.5 mM MnCl2, at 37°C) [Hrabak 2008]; 8.4 mM for L-tryptophan (in the presence of 0.5 mM MnCl2, at 37°C) [Hrabak 2008]; 10 mM for D-tryptophan (in the presence of 0.5 mM MnCl2, at 37°C) [Hrabak 2008]; 20 mM for tyramine (IC50 above 20 mM, in the presence of 0.5 mM MnCl2, at 37°C) [Hrabak 2008]; 20 mM for indole (IC50 above 20 mM, in the presence of 0.5 mM MnCl2, at 37°C) [Hrabak 2008]; 20 mM for N-acetyl-5-hydroxytryptamine (IC50 above 20 mM, in the presence of 0.5 mM MnCl2, at 37°C) [Hrabak 2008]; 20 mM for imidazole-3-lactate (IC50 above 20 mM, in the presence of 0.5 mM MnCl2, at 37°C) [Hrabak 2008]; 2 mM for L-leucine [Dabir 2006]; 2 mM for L-lysine [Dabir 2006]; 2 mM for L-ornithine [Dabir 2006]; 2 mM for L-valine [Dabir 2006]; 2 mM for L-isoleucine [Dabir 2006]; 70 mM for L-proline [Dabir 2006]; 0.00022 mM for 2-(S)-amino-6-boronohexanoic acid (pH 9.5, 25°C, supramolecular tandem assay method) [Nau 2009]; 0.0037 mM for S-(2-boronoethyl)-L-cysteine (pH 9.5, 25°C, supramolecular tandem assay method) [Nau 2009]
KM in Bos taurus: 5.14 mM for L-arginine (pH 9.4, 37°C) [Xie 2004a, Xie 2004b, Xie 2004c]; 2 mM for L-arginine (pH 9.2, 37°C) [Dabir 2005]; 4.98 mM for L-arginine (pH 9.4, 37°C, presence of 0.1 mM Mn2+) [Xie 2004b, Xie 2004c]
Specific activity in Bos taurus: 5.8 µmol/min/mg [Harell 1972]; 91300 µmol/min/mg (pH 9.2, 37°C) [Dabir 2005]
Expression in Bos taurus: up-regulated (exposure to ONOO- generator SIN-1 or to H2O2 increases arginase I expression and arginase activity by 35% and 50%, respectively, which is prevented by ROCK inhibitor, Y-27632, PKC inhibitor, Gรถ6976 or siRNA to p115-Rho GEF. The oxidative species ONOO- and H2O2 increase arginase activity/expression through PKC-mediated activation of RhoA/Rho kinase pathway) [Chandra 2012]
Source tissue in Bos taurus: liver [Harell 1972, Grody 1987, Esch 1998, Xie 2004a, Dabir 2005, Xie 2004b, Xie 2004c, Xie 2004d, Hrabak 2008, Dabir 2006, Iyamu 2008, Chrzanowska 2008, Nau 2009]; enzyme is present at different levels in all parts of cattle reproductive system [Razmi 2005]; uterus (mucosal layer of uterine horn, high enzyme activiy) [Razmi 2005]; vestibular system (mucosal layer of vestibula, high enzyme activiy) [Razmi 2005]; commercial preparation [Iyamu 2008, Nau 2009]; hepatoma cell (arginase activity in hepatoma cell is nearly 5fold and 15fold lower than in cirrhotic and normal livers, respectively. The amount of arginase I, as well as the expression of arginase I-mRNA are lower in hepatoma cell, in comparison with normal liver, and those of arginase II are significantly higher) [Chrzanowska 2008]; aortic endothelial cell [Chandra 2012]
Subunits in Bos taurus: x * 43000, SDS-PAGE [Dabir 2005]
Molecular weight in Bos taurus: 115000 Da (sedimentation analysis, amino acid analysis) [Harell 1972]; 43000 Da (x * 43000, SDS-PAGE) [Dabir 2005]; 120000 Da (gel filtration) [Dabir 2005]
pH optimum in Bos taurus: 9.4 [Xie 2004d]; 7.4 (assay at) [Iyamu 2008]
pH range in Bos taurus: 10 [Dabir 2005]
Temperature optimum in Bos taurus: 42 °C [Dabir 2005]; 55 °C (shows highest activity after 20 min preincubation at 55°C) [Dabir 2006]
Thermal stability in Bos taurus: 60 °C (stable) [Dabir 2005]
Purification in Bos taurus: ammonium sulfate precipitation, AH-Sepharose 4B column chromatography, and gel filtration [Dabir 2006]
Application in Bos taurus: medicine (new forms of efficient arginase inhibitors, could be useful as therapeutic regimen in hemoglobinopathies and other related inflammation-mediated diseases) [Iyamu 2008]; analysis (assay method based on a combination of moderately selective host-guest binding with the specificity of enzymatic transformations which allows the real-time monitoring of enzymatic reactions in a homogeneous solution. The resulting supramolecular tandem assays exploit the dynamic binding of a fluorescent dye with a macrocyclic host in competition with the binding of the substrate and product. The depletion of the substrate allows the fluorescent dye to enter the macrocycle in the course of the enzymatic reaction, which leads to the desired fluorescence response. For arginase, p-sulfonatocalix[4]arene is used as the macrocycle, which displays binding constants of 6400 per M with arginine, 550 per M with ornithine, and 60 000 per M with the selected fluorescent dye 1-aminomethyl-2,3-diazabicyclo[2.2.2]oct-2-ene, the dye shows a weaker fluorescence in its complexed state, which leads to a switch-off fluorescence response in the course of the enzymatic reaction. Assays can be successfully used to probe the inhibition of enzymes) [Nau 2009]; medicine (exposure to ONOO- generator SIN-1 or to H2O2 increases arginase I expression and arginase activity by 35% and 50%, respectively, which is prevented by ROCK inhibitor, Y-27632, PKC inhibitor, Gรถ6976 or siRNA to p115-Rho GEF. The oxidative species ONOO- and H2O2 increase arginase activity/expression through PKC-mediated activation of RhoA/Rho kinase pathway) [Chandra 2012]
Names used in Bos taurus: L-arginine amidino hydrolase [Dabir 2006]; arginase [Iyamu 2008, Chrzanowska 2008]; arginase I [Chrzanowska 2008]

Protein in Mus musculus: studied in [Grody 1987, Kuhn 1991, Hrabak 1994, Talaue 2006, Yasuda 2004, de Bono 2007, Hrabak 2008, Gallardo-Soler 2008, Sosroseno 2006, Bera 2008, Niese 2009, Liu 2009, Ilies 2010, Moon 2014]; hybrid B6/129 [Bivalacqua 2007]; Arg1 (Q61176) [North 2009]; ovalbumin-sensitized Balb/c mice [Kenyon 2008]; normal and nitric oxide synthase 2-knockout mice [Bratt 2009]
Natural substrates and products in Mus musculus: L-arginine + H2O -> L-ornithine + urea [Bivalacqua 2007, Hrabak 2008, Sosroseno 2006, Moon 2014]; arginase II is constitutively expressed in the airways of normal mice, whereas arginase I is undetectable in normal airways, while its expression is increased in airways of mice exposed to ovalbumin [Kenyon 2008]
Substrates and products in Mus musculus: L-arginine + H2O -> L-ornithine + urea [Grody 1987, Kuhn 1991, Hrabak 1994, Yasuda 2004, Kenyon 2008, Bratt 2009, Ilies 2010]; L-arginine + H2O -> L-ornithine + urea (assay at pH 7.4, 37°C) [Bera 2008]
Metals and ions in Mus musculus: Mn2+ (activating) [Grody 1987, Kuhn 1991, Hrabak 1994]
Activators (+) in Mus musculus: low-density lipoprotein (ArgI expression is potently induced by both oxidized and acetylated low-density lipoprotein in macrophages, this effect is mediated by peroxisome proliferator-activated receptors) [Gallardo-Soler 2008]; dexamethasone (augments arginase activity in Actinobacillus actinomycetemcomitans-lipopolysaccharide-stimulated cells) [Sosroseno 2006]; interleukin-4 (augments arginase activity in Actinobacillus actinomycetemcomitans-lipopolysaccharide-stimulated cells) [Sosroseno 2006]; lipopolysaccharide (lipopolysaccharide from Actinobacillus actinomycetemcomitans or Escherichia coli) [Sosroseno 2006]; interferon-gamma does not augment arginase activity in Actinobacillus actinomycetemcomitans lipopolysaccharide-stimulated cells [Sosroseno 2006]; expression of arginase I strongly correlated with the presence of lung inflammation, as quantified by differential cell counts in lung lavage, suggesting that most, or all, of the arginase I in lungs of mice exposed to ovalbumin is present in the inflammatory cells rather than in the airway epithelium [Kenyon 2008]
Inhibitors (-) in Mus musculus: N-hydroxy-nor-L-arginine [de Bono 2007]; 2(S)-amino-6-boronohexanoic acid (0.005 mM, selective arginase inhibitor) [Bivalacqua 2007]; 2-(1H-indol-3-yl)ethanol [Hrabak 2008]; 5-hydroxy-L-tryptophan [Hrabak 2008]; 5-hydroxytryptamine [Hrabak 2008]; D-tryptophan [Hrabak 2008]; imidazole-3-lactate [Hrabak 2008]; indole [Hrabak 2008]; indole-3-L-lactic acid [Hrabak 2008]; indole-propionic acid [Hrabak 2008]; L-tryptophan [Hrabak 2008]; N-acetyl-5-hydroxytryptamine [Hrabak 2008]; tryptamine [Hrabak 2008]; tyramine [Hrabak 2008]; L-norvaline (blocks arginase activity in Actinobacillus actinomycetemcomitans-lipopolysaccharide-stimulated cells) [Sosroseno 2006]; cell treatment with anti-CD14 and anti-toll-like receptor 4 but not anti-toll-like receptor 2 antibody decreases arginase activity in Actinobacillus actinomycetemcomitans-lipopolysaccharide-stimulated cells; DL-norvaline does not block arginase activity in Actinobacillus actinomycetemcomitans-lipopolysaccharide-stimulated cells [Sosroseno 2006]; Polymyxin B (blocks arginase activity in Actinobacillus actinomycetemcomitans-lipopolysaccharide-stimulated cells) [Sosroseno 2006]; S-(2-boronoethyl)-L-cysteine (BEC; BEC) [North 2009]; testing consequences of inhibiting arginase activity in vivo with NO production, lung inflammation, and lung function in both C57BL/6 and NOS2 knockout mice undergoing ovalbumin-induced airway inflammation, a mouse model of asthma [Bratt 2009]; nor-NOHA (competitive inhibitor of both isoforms of arginase) [Bratt 2009]; (2S)-2-amino-3-(2-amino-1H-imidazol-5-yl)propanoic acid (2-aminoimidazole amino acid inhibitor in which the 2-aminoimidazole moiety serves as a guanidine mimetic, significantly attenuates airways hyperresponsiveness in a murine model of allergic airways inflammation) [Ilies 2010]; Nomega-hydroxy-nor-L-arginine [Moon 2014]
IC50 in Mus musculus: 2.8 mM for Indolepropionic acid (in the presence of 0.5 mM MnCl2, at 37°C) [Hrabak 2008]; 3.4 mM for tryptamine (in the presence of 0.5 mM MnCl2, at 37°C) [Hrabak 2008]; 3.6 mM for 5-hydroxy-L-tryptophan (in the presence of 0.5 mM MnCl2, at 37°C) [Hrabak 2008]; 3.6 mM for 5-hydroxytryptamine (in the presence of 0.5 mM MnCl2, at 37°C) [Hrabak 2008]; 3.6 mM for indole-3-L-lactic acid (in the presence of 0.5 mM MnCl2, at 37°C) [Hrabak 2008]; 4.8 mM for 2-(1H-indol-3-yl)ethanol (in the presence of 0.5 mM MnCl2, at 37°C) [Hrabak 2008]; 7.5 mM for L-tryptophan (in the presence of 0.5 mM MnCl2, at 37°C) [Hrabak 2008]; 8.4 mM for D-tryptophan (in the presence of 0.5 mM MnCl2, at 37°C) [Hrabak 2008]; 20 mM for tyramine (IC50 above 20 mM, in the presence of 0.5 mM MnCl2, at 37°C) [Hrabak 2008]; 20 mM for indole (IC50 above 20 mM, in the presence of 0.5 mM MnCl2, at 37°C) [Hrabak 2008]; 20 mM for imidazole-3-lactate (IC50 above 20 mM, in the presence of 0.5 mM MnCl2, at 37°C) [Hrabak 2008]
Specific activity in Mus musculus: 8.7 µmol/min/mg (pH 9.5, 37°C, enzyme from submandibular gland) [Yasuda 2004]; 20.3 µmol/min/mg (pH 9.5, 37°C, enzyme from parotid gland) [Yasuda 2004]; 41.5 µmol/min/mg (pH 9.5, 37°C, enzyme from sublingual gland) [Yasuda 2004]; method for radiochemical detection of arginie to citrulline conversion, to measure NO production in intact aorta, presence of enzyme may confound assay [de Bono 2007]; 0.0007 µmol/min/mg (Ehrlich ascites carcinoma cell) [Bera 2008]; 0.0008 µmol/min/mg (sarcoma) [Bera 2008]; 0.0012 µmol/min/mg (S180 cell) [Bera 2008]; 0.00316 µmol/min/mg (kidney of sarcoma-bearing mice) [Bera 2008]; 0.003175 µmol/min/mg (kidney of normal mice) [Bera 2008]
Function in Mus musculus: physiological function (in arginase I-deficient bone marrow chimeric mice, following transfer of arginase I-deficient bone marrow into irradiated recipient mice, arginase I expression is not required for hematopoietic reconstitution and baseline immunity. Arginase I deficiency in bone marrow-derived cells decreases allergen-induced lung arginase by 85.8%. Arginase II-deficient mice have increased lung arginase activity following allergen challenge to a similar level to wild type mice. Bone-marrow-derived arginase I is not required for allergen-elicited sensitization, recruitment of inflammatory cells in the lung, and proliferation of cells. Allergen-induced airway hyperresponsiveness and collagen deposition are similar in arginase-deficient and wild type mice. Arginase II-deficient mice respond similarly to their control wild type mice with allergen-induced inflammation, airway hyperresponsiveness, proliferation and collagen deposition) [Niese 2009]; physiological function (coinhibitory and costimulatory molecules PD-1 and CTLA-4 on the Gr-1+CD11b+ myeloid-derived suppression cells regulate the activity and expression of arginase I. The blockage and silencing of PD-1, CTLA-4 or both PD-1 and CTLA4 molecules can significantly reduce arginase I activity and expression induced with tumor-associated factor. Similar results are also observed while their ligands B7-H1 and/or CD80 are blocked or silenced. CD80 deficiency also decreases the arginase I expression and activity. Antibody blockade or silencing of PD-1, CTLA-4 or both reduces the suppressive potential of PD-1+CTLA-4+ myeloid-derived suppression cells. Blockade of PD-1, CTLA-4 or both also slows tumor growth and improves the survival rate of tumor-bearing mice) [Liu 2009]; malfunction (arginase inhibition increases hepatic nitric oxide in high fat diet-fed mice and reverses the elevated mRNA expression of hepatic genes in lipid metabolism. The expression of phosphorylated 5' adenosine monophosphate-activated protein kinase alpha is increased by arginase inhibition in the mouse liver. Arginase inhibition prevents diet-induced obesity and reduces liver weight) [Moon 2014]
Expression in Mus musculus: down-regulated (coinhibitory and costimulatory molecules PD-1 and CTLA-4 on the Gr-1+CD11b+ myeloid-derived suppression cells regulate the activity and expression of arginase I. The blockage and silencing of PD-1, CTLA-4 or both PD-1 and CTLA4 molecules can significantly reduce arginase I activity and expression induced with tumor-associated factor. CD80 deficiency also decreases the arginase I expression and activity) [Liu 2009]
Localisation in Mus musculus: mitochondrion [Bera 2008]
Source tissue in Mus musculus: liver [Grody 1987, Kuhn 1991, Moon 2014]; J774.1 cell (macrophage cell, infection with Mycobacterium bovis strain AS-1 lacking an arginine permease. AS-1 infection enhances enzyme activity in resting J774.1 cells. Intracellular growth of AS-1 is enhanced by inhibition of enzyme and of ornithine decarboxylase using L-norvaline and difluoromethylornithine treatment) [Talaue 2006]; salivary gland (submandibular, sublingual, and parotid gland) [Yasuda 2004]; aorta (intact aorta) [de Bono 2007]; endothelial cell [Bivalacqua 2007]; penis [Bivalacqua 2007]; macrophage [Hrabak 2008, Gallardo-Soler 2008, Sosroseno 2006]; RAW264.7 cell [Sosroseno 2006]; lung [North 2009]; lung (isolated microdissected airway preparations. Arginase II is constitutively expressed in the airways of normal mice, whereas arginase I is undetectable in normal airways, while its expression is increased in airways of mice exposed to ovalbumin) [Kenyon 2008]; lung (airways) [Bratt 2009]; blood [Bera 2008]; Ehrlich ascites carcinoma cell [Bera 2008]; kidney [Bera 2008]; sarcoma cell (S180 cells) [Bera 2008]; skeletal muscle [Bera 2008]
Variants in Mus musculus: medicine (infection of macrophage cell J774.1 with Mycobacterium bovis strain AS-1 lacking an arginine permease. AS-1 infection enhances enzyme activity in resting J774.1 cells. Intracellular growth of AS-1 is enhanced by inhibition of enzyme and of ornithine decarboxylase using L-norvaline and difluoromethylornithine treatment) [Talaue 2006]; OVA/OVA mice, murine models of ovalbumin-induced airway inflammation [North 2009]; OVA/OVA mice, murine models of ovalbumin-induced airway inflammation, ARG1 expression is similar to the sam ples from asthma patients. ARG1 is visibly increased throughout the lungs, and strong-positive staining is observed in infiltrating inflammatory cells, bronchiolar and alveolar macrophages, and the peribronchiolar regions in the OVA/OVA mice [North 2009]
Molecular weight in Mus musculus: 38000 Da (SDS-PAGE) [Bivalacqua 2007]
pH optimum in Mus musculus: 9.5 [Kuhn 1991]; 7.4 (assay at) [Bera 2008]
Temperature optimum in Mus musculus: 37 °C (assay at) [Bera 2008]

References:
[Harell 1972] Harell, D.; Sokolovsky, M. Beef-liver arginase. Isolation and molecular properties (1972), Eur. J. Biochem., 25, 102-108.
[Grody 1987] Grody, W.W.; Dizikes, G.J.; Cederbaum, S.D. Human arginase isozymes (1987), Isozymes Curr. Top. Biol. Med. Res., 13, 181-214.
[Mendz 1998] Mendz, G.L.; Holmes, E.M.; Ferrero, R.L. In situ characterization of Helicobacter pylori arginase (1998), Biochim. Biophys. Acta, 1388, 465-477.
[Kuhn 1991] Kuhn, N.J.; Talbot, J.; Ward, S. pH-Sensitive control of arginase by Mn(II) ions at submicromolar concentrations (1991), Arch. Biochem. Biophys., 286, 217-221.
[Hrabak 1994] Hrabak, A.; Bajor, T.; Temesi, A. Comparison of substrate and inhibitor specificity of arginase and nitric oxide (NO) synthase for arginine analogues and related compounds in murine and rat macrophages (1994), Biochem. Biophys. Res. Commun., 198, 206-212.
[Esch 1998] Esch, F.; Lin, K.I; Hills, A.; Zaman, K.; Baraban, J.M.; Chatterjee, S.; Rubin, L.; Ash, D.E.; Ratan, R.R. Purification of a multipotent antideath activity from bovine liver and its identification as arginase: Nitric oxide-independent inhibition of neuronal apoptosis (1998), Neuroscience, 18, 4083-4095.
[McGee 2004] McGee, D.J.; Zabaleta, J.; Viator, R.J.; Testerman, T.L.; Ochoa, A.C.; Mendz, G.L. Purification and characterization of Helicobacter pylori arginase, RocF: unique features among the arginase superfamily (2004), Eur. J. Biochem., 271, 1952-1962.
[Xie 2004a] Xie, X.; Wang, C.; Wang, Z. Thermokinetic study on the reversible competitive inhibition of bovine liver arginase (2004), Chin. J. Chem., 22, 1257-1261.
[Dabir 2005] Dabir, S.; Dabir, P.; Somvanshi, B. Purification, properties and alternate substrate specificities of arginase from two different sources: Vigna catjang cotyledon and buffalo liver (2005), Int. J. Biol. Sci., 1, 114-122.
[Talaue 2006] Talaue, M.T.; Venketaraman, V.; Hazbon, M.H.; Peteroy-Kelly, M.; Seth, A.; Colangeli, R.; Alland, D.; Connell, N.D. Arginine homeostasis in J774.1 macrophages in the context of Mycobacterium bovis BCG infection (2006), J. Bacteriol., 188, 4830-4840.
[McGee 2006] McGee, D.J.; Kumar, S.; Viator, R.J.; Bolland, J.R.; Ruiz, J.; Spadafora, D.; Testerman, T.L.; Kelly, D.J.; Pannell, L.K.; Windle, H.J. Helicobacter pylori thioredoxin is an arginase chaperone and guardian against oxidative and nitrosative stresses (2006), J. Biol. Chem., 281, 3290-3296.
[Yasuda 2004] Yasuda, N.; Moriwaki, K.; Furuyama, S. Distribution and properties of arginase in the salivary glands of four species of laboratory mammals (2004), J. Comp. Physiol. B, 174, 237-242.
[Zabaleta 2004] Zabaleta, J.; McGee, D.J.; Zea, A.H.; Hernandez, C.P.; Rodriguez, P.C.; Sierra, R.A.; Correa, P.; Ochoa, A.C. Helicobacter pylori arginase inhibits T cell proliferation and reduces the expression of the TCR zeta-chain (CD3zeta) (2004), J. Immunol., 173, 586-593.
[Xie 2004b] Xie, X.Y.; Wang, C.X.; Wang, Z.Y. Microcalorimetric studies on the product inhibition of hydrolysis of L-arginine catalyzed by bovine liver arginase (2004), J. Therm. Anal. Calorim., 76, 275-284.
[Xie 2004c] Xie, X.; Wang, C.; Wang, Z. Microcalorimetric studies on the non-competitive inhibition of bovine liver arginase (2004), J. Therm. Anal. Calorim., 77, 1005-1012.
[de Bono 2007] de Bono, J.P.; Warrick, N.; Bendall, J.K.; Channon, K.M.; Alp, N.J. Radiochemical HPLC detection of arginine metabolism: Measurement of nitric oxide synthesis and arginase activity in vascular tissue (2007), Nitric Oxide, 16, 1-9.
[Xie 2004d] Xie, X.; Li, X.; Wang, Z.; Wang, C. Thermokinetic studies on the activation of bovine liver arginase by manganese ions (2004), Thermochim. Acta, 414, 19-23.
[Razmi 2005] Razmi, N.; Jelodar, G.A.; Nazifi, S.; Dehghani, A. Arginase status in cattle reproductive system (2005), Veterinarski Arhiv, 75, 31-38.
[Bivalacqua 2007] Bivalacqua, T.J.; Burnett, A.L.; Hellstrom, W.J.; Champion, H.C. Overexpression of arginase in the aged mouse penis impairs erectile function and decreases eNOS activity: influence of in vivo gene therapy of anti-arginase (2007), Am. J. Physiol. Heart Circ. Physiol., 292, H1340-H1351.
[Hrabak 2008] Hrabak, A.; Bajor, T.; Meszaros, G. The inhibitory effect of various indolyl amino acid derivatives on arginase activity in macrophages (2008), Amino Acids, 34, 293-300.
[Dabir 2006] Dabir, S.; Dabir, P.; Somvanshi, B. The kinetics of inhibition of Vigna catjang cotyledon and buffalo liver arginase by L-proline and branched-chain amino acids (2006), J. Enzyme Inhib. Med. Chem., 21, 727-731.
[Gallardo-Soler 2008] Gallardo-Soler, A.; Gomez-Nieto, C.; Campo, M.L.; Marathe, C.; Tontonoz, P.; Castrillo, A.; Corraliza, I. Arginase I induction by modified lipoproteins in macrophages: a peroxisome proliferator-activated receptor-{gamma}/{delta}-mediated effect that links lipid metabolism and immunity (2008), Mol. Endocrinol., 22, 1394-1402.
[Sosroseno 2006] Sosroseno, W.; Musa, M.; Ravichandran, M.; Fikri Ibrahim, M.; Bird, P.S.; Seymour, G.J. Arginase activity in a murine macrophage cell line (RAW264.7) stimulated with lipopolysaccharide from Actinobacillus actinomycetemcomitans (2006), Oral Microbiol. Immunol., 21, 145-150.
[North 2009] North, M.L.; Khanna, N.; Marsden, P.A.; Grasemann, H.; Scott, J.A. Functionally Important Role for Arginase 1 in the Airways Hyperresponsiveness of Asthma (2009), Am. J. Physiol. Lung Cell Mol. Physiol., 296, L911-L920.
[Iyamu 2008] Iyamu, E.W.; Perdew, H.; Woods, G.M. Cysteine-iron promotes arginase activity by driving the Fenton reaction (2008), Biochem. Biophys. Res. Commun., 376, 116-120.
[Chrzanowska 2008] Chrzanowska, A.; Krawczyk, M.; Baranczyk-Kuzma, A. Changes in arginase isoenzymes pattern in human hepatocellular carcinoma (2008), Biochem. Biophys. Res. Commun., 377, 337-340.
[Viator 2008] Viator, R.J.; Rest, R.F.; Hildebrandt, E.; McGee, D.J. Characterization of Bacillus anthracis arginase: effects of pH, temperature, and cell viability on metal preference (2008), BMC Biochem., 9, 15.
[Kenyon 2008] Kenyon, N.J.; Bratt, J.M.; Linderholm, A.L.; Last, M.S.; Last, J.A. Arginases I and II in lungs of ovalbumin-sensitized mice exposed to ovalbumin: sources and consequences (2008), Toxicol. Appl. Pharmacol., 230, 269-275.
[Bratt 2009] Bratt, J.M.; Franzi, L.M.; Linderholm, A.L.; Last, M.S.; Kenyon, N.J.; Last, J.A. Arginase enzymes in isolated airways from normal and nitric oxide synthase 2-knockout mice exposed to ovalbumin (2009), Toxicol. Appl. Pharmacol., 234, 273-280.
[Bera 2008] Bera, S.; Wallimann, T.; Ray, S.; Ray, M. Enzymes of creatine biosynthesis, arginine and methionine metabolism in normal and malignant cells (2008), FEBS J., 275, 5899-5909.
[Nau 2009] Nau, W.M.; Ghale, G.; Hennig, A.; Bakirci, H.; Bailey, D.M. Substrate-selective supramolecular tandem assays: monitoring enzyme inhibition of arginase and diamine oxidase by fluorescent dye displacement from calixarene and cucurbituril macrocycles (2009), J. Am. Chem. Soc., 131, 11558-11570.
[Srivastava 2010a] Srivastava, A.; Dwivedi, N.; Sau, A.K. Role of a disulphide bond in Helicobacter pylori arginase (2010), Biochem. Biophys. Res. Commun., 395, 348-351.
[Niese 2009] Niese, K.; Collier, A.; Hajek, A.; Cederbaum, S.; OBrien, W.; Wills-Karp, M.; Rothenberg, M.; Zimmermann, N. Bone marrow cell derived arginase I is the major source of allergen-induced lung arginase but is not required for airway hyperresponsiveness, remodeling and lung inflammatory responses in mice (2009), BMC Immunol., 10, 33.
[Liu 2009] Liu, Y.; Yu, Y.; Yang, S.; Zeng, B.; Zhang, Z.; Jiao, G.; Zhang, Y.; Cai, L.; Yang, R. Regulation of arginase i activity and expression by both PD-1 and CTLA-4 on the myeloid-derived suppressor cells (2009), Cancer Immunol. Immunother., 58, 687-697.
[Ilies 2010] Ilies, M.; Di Costanzo, L.; North, M.L.; Scott, J.A.; Christianson, D.W. 2-aminoimidazole amino acids as inhibitors of the binuclear manganese metalloenzyme human arginase I (2010), J. Med. Chem., 53, 4266-4276.
[Azizian 2010] Azizian, H.; Bahrami, H.; Pasalar, P.; Amanlou, M. Molecular modeling of Helicobacter pylori arginase and the inhibitor coordination interactions (2010), J. Mol. Graph. Model., 28, 626-635.
[Chandra 2012] Chandra, S.; Romero, M.J.; Shatanawi, A.; Alkilany, A.M.; Caldwell, R.B.; Caldwell, R.W. Oxidative species increase arginase activity in endothelial cells through the RhoA/Rho kinase pathway (2012), Br. J. Pharmacol., 165, 506-519.
[Srivastava 2010b] Srivastava, A.; Sau, A.K. Biochemical studies on Helicobacter pylori arginase: insight into the difference in activity compared to other arginases (2010), IUBMB Life, 62, 906-915.
[Srivastava 2011] Srivastava, A.; Dwivedi, N.; Samanta, U.; Sau, A.K. Insight into the role of a unique SSEHA motif in the activity and stability of Helicobacter pylori arginase (2011), IUBMB Life, 63, 1027-1036.
[Zhang 2011] Zhang, J.; Zhang, X.; Wu, C.; Lu, D.; Guo, G.; Mao, X.; Zhang, Y.; Wang, D.C.; Li, D.; Zou, Q. Expression, purification and characterization of arginase from Helicobacter pylori in its apo form (2011), PLoS ONE, 6, e26205.
[Moon 2014] Moon, J.; Do, H.J.; Cho, Y.; Shin, M.J. Arginase inhibition ameliorates hepatic metabolic abnormalities in obese mice (2014), PLoS ONE, 9, e103048.